Signed pathway graph from Reactome. Organism: Homo sapiens.

ATP activates or gives rise to (+) phosphate; Malonyl-CoA; ADP; Phosphorylated AMPK heterotrimer
ATP inhibits (-) Phosphorylated AMPK heterotrimer
Acetyl-CoA activates or gives rise to (+) phosphate; Malonyl-CoA; ADP
HCO3- activates or gives rise to (+) phosphate; Malonyl-CoA; ADP
AMPK heterotrimer activates or gives rise to (+) ADP; Phosphorylated AMPK heterotrimer
ACSL1 activates or gives rise to (+) Palmitoyl-CoA
AMP activates or gives rise to (+) Phosphorylated AMPK heterotrimer
AMPK heterotrimer (active) activates or gives rise to (+) UniProt:O00763 ACACB
UniProt:O00763 ACACB activates or gives rise to (+) ADP
LKB1:STRAD:MO25 activates or gives rise to (+) Phosphorylated AMPK heterotrimer
Palmitate activates or gives rise to (+) Palmitoyl-CoA

Genes (2): ACACB, ACSL1

Pathway: Activated AMPK stimulates fatty-acid oxidation in muscle